Pathway figure: Expression Signature of IFN/STAT1 Signaling Genes Predicts Poor Survival Outcome in Glioblastoma Multiforme in a Subtype-Specific Manner
Paper: Expression Signature of IFN/STAT1 Signaling Genes Predicts Poor Survival Outcome in Glioblastoma Multiforme in a Subtype-Specific Manner. Christine W. Duarte, et al. PLoS One. 2012;7(1):e29653. PMC3252343, F4
Automatic matches of the figure's words to Homo sapiens gene names (unchecked): IFI27, EIF1AD, IFIT1, OAS1, MX1, USP18, STAT1, ISG15

Caption: . Functional Annotation networks from IPA (Ingenuity Pathway Analysis) that show documented gene relationships among the genes in the hypothesized eight gene STAT1/IFN gene set (A) and that show the functional relationships among these genes as they relate to Interferon signaling (B) (genes in eight gene signature are shaded).
